Regulon: BglR regulon
Organism: Shewanella amazonensis SB2B
Source: RegPrecise 3
Regulator type: Transcription factor
Regulation mode: repressor
Size: 9 genes in 4 operons
Method: comparative genomics reconstruction; positions are relative to the first gene's start codon
Biological process: Beta-glucosides utilization
Effector: Beta-glucoside
Regulator family: LacI
Regulator locus tag: Sama_1400
Regulog: BglR - Shewanellaceae

Regulated operons:
Operon bglA1-bglT-bglR
  Site: AATGTAAGCGCTTTCATT at -134 (score 6.9)
  bglA1 (Sama_1402): Cytoplasmic beta-glucosidase (EC 3.2.1.21)
  bglT (Sama_1401): Predicted beta-glucoside transporter, GPH family
  bglR (Sama_1400): Transcriptional regulator of beta-glucosides utilization, LacI family
Operon glcP-bglA2-glk
  Site: AATGAAAGCGCTTACATT at -111 (score 6.9)
  glcP (Sama_1403): Predicted glucose transporter in beta-glucoside utilization gene cluster
  bglA2 (Sama_1404): Periplasmic beta-glucosidase (EC 3.2.1.21)
  glk (Sama_1405): Glucokinase, ROK family (EC 2.7.1.2)
Operon lamA-omp(Bgl)
  Site: AATGTAAGCGCTTACATT at -97 (score 7)
  lamA (Sama_1396): Beta-glucanase precursor (EC 3.2.1.73)
  omp(Bgl) (Sama_1397): Predicted beta-glucoside specific TonB-dependent outer membrane receptor
Operon omp(Bgl)
  Site: TATGTAAGCGCTTACATT at -116 (score 6.8)
  omp(Bgl) (Sama_1399): Predicted beta-glucoside specific TonB-dependent outer membrane receptor
